BioModels MODEL1006230035: Perelson1993_HIVinfection_CD4Tcells_ModelD

Publication: PMID 8096155

This a model from the article:
Dynamics of HIV infection of CD4+ T cells.
Perelson AS, Kirschner DE, De Boer R. Math Biosci 1993 Mar;114(1):81-125 8096155 ,
Abstract:
We examine a model for the interaction of HIV with CD4+ T cells that considers four populations: uninfected T cells, latently infected T cells, actively infected T cells, and free virus. Using this model we show that many of the puzzling quantitative features of HIV infection can be explained simply. We also consider effects of AZT on viral growth and T-cell population dynamics. The model exhibits two steady states, an uninfected state in which no virus is present and an endemically infected state, in which virus and infected T cells are present. We show that if N, the number of infectious virions produced per actively infected T cell, is less a critical value, Ncrit, then the uninfected state is the only steady state in the nonnegative orthant, and this state is stable. For N > Ncrit, the uninfected state is unstable, and the endemically infected state can be either stable, or unstable and surrounded by a stable limit cycle. Using numerical bifurcation techniques we map out the parameter regimes of these various behaviors. oscillatory behavior seems to lie outside the region of biologically realistic parameter values. When the endemically infected state is stable, it is characterized by a reduced number of T cells compared with the uninfected state. Thus T-cell depletion occurs through the establishment of a new steady state. The dynamics of the establishment of this new steady state are examined both numerically and via the quasi-steady-state approximation. We develop approximations for the dynamics at early times in which the free virus rapidly binds to T cells, during an intermediate time scale in which the virus grows exponentially, and a third time scale on which viral growth slows and the endemically infected steady state is approached. Using the quasi-steady-state approximation the model can be simplified to two ordinary differential equations the summarize much of the dynamical behavior. We compute the level of T cells in the endemically infected state and show how that level varies with the parameters in the model. The model predicts that different viral strains, characterized by generating differing numbers of infective virions within infected T cells, can cause different amounts of T-cell depletion and generate depletion at different rates. Two versions of the model are studied. In one the source of T cells from precursors is constant, whereas in the other the source of T cells decreases with viral load, mimicking the infection and killing of T-cell precursors.(ABSTRACT TRUNCATED AT 400 WORDS)
This model was taken from the CellML repository and automatically converted to SBML.
The original model was: Perelson AS, Kirschner DE, De Boer R. (1993) - version=1.0
The original CellML model was created by:
Ethan Choi
The University of Auckland


Rules and equations
- d(T)/dt = s + p * T - gamma * T^2 - (k_3 * beta + N * k_1 * k_2 / (k_1 * T + mu_V)) * T * T_1
- d(T_1)/dt = {T_1_t if time <= t_min; otherwise N * k_1 * k_2 / (k_1 * T + mu_V) * T * T_1 - k_3 * T_1}
- beta = gamma / k_3 * (1 + k_2 / mu_b)
- T_1_t = k_1 * T_0 * V_0 / (k_4 - k_3) * (exp((-k_3) * time) - exp((-k_4) * time))
- T_2 = k_2 * T_1 / mu_b
- V = N * k_2 * T_1 / (k_1 * T + mu_V)

Parameters
s = 10; p = 0.01; gamma = 2e-05; T = 1000; k_1 = 2.4e-05; k_3 = 0.023; k_4 = 2.424; T_0 = 1000; V_0 = 0.001; t_min = 2; T_1 = 0; k_2 = 0.003
mu_b = 0.24; N = 1000; mu_V = 2.4